Target: PLLP
Organism: Homo sapiens
Identifier: Q9Y342
Protein name: Plasmolipin

Regulation collected from pathway and interaction resources:
1. Binding partners, no direction known: MS4A12 [HuRI, IntAct; PMID 25416956, 32296183]

Intercellular roles and location: intracellular, ion channel, plasma membrane, transmembrane, transporter